Organism: Homo sapiens

Receptors in cell-cell communication lists:
- CD74 (HLA class II histocompatibility antigen gamma chain): listed by CellChatDB (via LIANA), CellChatDB v2, CellPhoneDB (via LIANA), CellPhoneDB v5, CellTalkDB, Cellinker (via LIANA), ConnectomeDB2025, EMBRACE (via LIANA), ICELLNET v2, LIANA consensus, LRdb, NicheNet v2, OmniPath ligrecextra, Ramilowski 2015, connectomeDB2020, iTALK; [this ligand] signalling; cell-cell contact; Signaling by Amyloid-beta precursor protein; ligand-receptor; plasma membrane; secreted ligand; literature supported; PMID 19849849, 39351084, 21832049
- FPR2 (N-formyl peptide receptor 2): listed by CellPhoneDB (via LIANA), CellPhoneDB v5, CellTalkDB, Cellinker (via LIANA), ConnectomeDB2025, ICELLNET v2, LIANA consensus, LRdb, NicheNet v1, NicheNet v2, OmniPath ligrecextra, Ramilowski 2015, Raredon 2019, connectomeDB2020, iTALK; Signaling by Amyloid-beta precursor protein; ligand-receptor; plasma membrane; secreted ligand; literature supported; stimulation; Chemotaxis; PMID 11160457, 11316806, 35365641
- TNFRSF21 (Tumor necrosis factor receptor superfamily member 21): listed by CellChatDB v2, CellPhoneDB v5, CellTalkDB, Cellinker (via LIANA), EMBRACE (via LIANA), ICELLNET v2, LIANA consensus, LRdb, NicheNet v1, NicheNet v2, OmniPath ligrecextra, Ramilowski 2015, connectomeDB2020, iTALK; [this ligand] signalling; cell-cell contact; Signaling by Amyloid-beta precursor protein; ligand-receptor; Cytokine: TNF; plasma membrane; secreted ligand; literature supported; predicted; PMID 33075465, 19225519
- GPC1 (Glypican-1): listed by CellTalkDB, ConnectomeDB2025, EMBRACE (via LIANA), LIANA consensus, LRdb, NicheNet v1, NicheNet v2, OmniPath ligrecextra, Ramilowski 2015, connectomeDB2020, iTALK; plasma membrane; secreted ligand; literature supported; predicted; PMID 15084524
- LRP1 (Prolow-density lipoprotein receptor-related protein 1): listed by CellTalkDB, ConnectomeDB2025, EMBRACE (via LIANA), LIANA consensus, LRdb, NicheNet v1, NicheNet v2, OmniPath ligrecextra, Ramilowski 2015, connectomeDB2020, iTALK; plasma membrane; secreted ligand; literature supported; predicted; PMID 12212791, 7543026
- NCSTN (Nicastrin): listed by CellTalkDB, EMBRACE (via LIANA), LIANA consensus, LRdb, NicheNet v1, NicheNet v2, OmniPath ligrecextra, Ramilowski 2015, connectomeDB2020, iTALK; plasma membrane; secreted ligand; literature supported; predicted; PMID 10993067, 30630874, 12011466
- NGFR (Tumor necrosis factor receptor superfamily member 16): listed by CellTalkDB, Cellinker (via LIANA), EMBRACE (via LIANA), LIANA consensus, LRdb, NicheNet v1, NicheNet v2, OmniPath ligrecextra, Ramilowski 2015, iTALK; putative; predicted; PMID 11756426, 19334058, 19225519, 19710315, 24224055
- CAV1 (Caveolin-1): listed by CellTalkDB, EMBRACE (via LIANA), LRdb, OmniPath ligrecextra, Ramilowski 2015, connectomeDB2020, iTALK; plasma membrane; secreted ligand; literature supported; PMID 9553108, 16189514
- ADRA2A (Alpha-2A adrenergic receptor): listed by CellTalkDB, ConnectomeDB2025, LIANA consensus, LRdb, OmniPath ligrecextra; inferred from the human pair; PMID 32196115, 28646018
- MTNR1A (Melatonin receptor type 1A): listed by CellTalkDB, LIANA consensus, LRdb, NicheNet v1, OmniPath ligrecextra; predicted; PMID 32196115
- SLC45A3 (Solute carrier family 45 member 3): listed by EMBRACE (via LIANA), LRdb, OmniPath ligrecextra, Ramilowski 2015, iTALK; putative
- SORL1 (Sortilin-related receptor): listed by CellChatDB v2, CellPhoneDB v5, CellTalkDB, NicheNet v1, NicheNet v2; [this ligand] signalling; cell-cell contact; Signaling by Amyloid-beta precursor protein; ligand-receptor; predicted; PMID 24523320, 24833601
- AGER (Advanced glycation end product-specific receptor): listed by CellTalkDB, ConnectomeDB2025, LIANA consensus; PMID 26758977, 8751438
- DCC (Netrin receptor DCC): listed by CellTalkDB, ConnectomeDB2025, LIANA consensus; inferred from the human pair; PMID 22782894
- GRM7 (Metabotropic glutamate receptor 7): listed by CellTalkDB, LRdb, OmniPath ligrecextra; PMID 32196115
- LRP10 (Low-density lipoprotein receptor-related protein 10): listed by CellTalkDB, ConnectomeDB2025, LIANA consensus; PMID 22734645
- LRP6 (Low-density lipoprotein receptor-related protein 6): listed by CellTalkDB, ConnectomeDB2025, LIANA consensus; PMID 30232325
- NOTCH2 (Neurogenic locus notch homolog protein 2): listed by CellTalkDB, ConnectomeDB2025, LIANA consensus; PMID 16118793
- PLXNA4 (Plexin-A4): listed by CellPhoneDB v5, ICELLNET v2, OmniPath ligrecextra; Signaling by Amyloid-beta precursor protein; ligand-receptor; PMID 35922511
- TREM2+TYROBP: listed by CellChatDB v2, CellPhoneDB v5, OmniPath ligrecextra; [this ligand] signalling; cell-cell contact; Signaling by Amyloid-beta precursor protein; ligand-receptor; PMID 27477013
- APLP1 (Amyloid beta precursor like protein 1): listed by CellTalkDB, ConnectomeDB2025; PMID 19126676
- APLP2 (Amyloid beta precursor like protein 2): listed by CellTalkDB, ConnectomeDB2025; PMID 19126676
- CNTN3 (Contactin-3): listed by Cellinker (via LIANA), ConnectomeDB2025; inferred from the human pair; PMID 31318883, 34958801
- FLT1 (Vascular endothelial growth factor receptor 1): listed by Cellinker (via LIANA), NicheNet v2
- LRP2 (Low-density lipoprotein receptor-related protein 2): listed by ConnectomeDB2025, NicheNet v1; inferred from the human pair; predicted; PMID 20637285
- NOTCH1 (Neurogenic locus notch homolog protein 1): listed by ConnectomeDB2025, NicheNet v1; predicted; PMID 16118793
- PTGER2 (Prostaglandin E2 receptor EP2 subtype): listed by CellTalkDB, LIANA consensus; PMID 24069330
- RPSA (Small ribosomal subunit protein uS2): listed by CellTalkDB, ConnectomeDB2025; PMID 24990253
- TSPAN12 (Tetraspanin-12): listed by CellTalkDB, LIANA consensus; PMID 28066176
- TSPAN15 (Tetraspanin-15): listed by CellTalkDB, LIANA consensus; PMID 28066176
- ACKR2 (Atypical chemokine receptor 2): listed by NicheNet v1; predicted
- ACKR3 (Atypical chemokine receptor 3): listed by NicheNet v1; predicted
- AGTR1 (Type-1 angiotensin II receptor): listed by NicheNet v1; predicted
- AGTR2 (Type-2 angiotensin II receptor): listed by NicheNet v1; predicted
- ALOX5 (Polyunsaturated fatty acid 5-lipoxygenase): listed by NicheNet v1; predicted
- APLNR (Apelin receptor): listed by NicheNet v1; predicted
- AVPR1A (Vasopressin V1a receptor): listed by NicheNet v1; predicted
- AVPR1B (Vasopressin V1b receptor): listed by NicheNet v1; predicted
- BACE1 (Beta-secretase 1): listed by NicheNet v2
- BDKRB1 (B1 bradykinin receptor): listed by NicheNet v1; predicted
- BDKRB2 (B2 bradykinin receptor): listed by NicheNet v1; predicted
- BMPR1B (Bone morphogenetic protein receptor type-1B): listed by NicheNet v1; predicted
- C3AR1 (C3a anaphylatoxin chemotactic receptor): listed by NicheNet v1; predicted
- C5AR1 (C5a anaphylatoxin chemotactic receptor 1): listed by NicheNet v1; predicted
- CCKAR (Cholecystokinin receptor type A): listed by NicheNet v1; predicted
- CCKBR (Gastrin/cholecystokinin type B receptor): listed by NicheNet v1; predicted
- CCR1 (C-C chemokine receptor type 1): listed by NicheNet v1; predicted
- CCR10 (C-C chemokine receptor type 10): listed by NicheNet v1; predicted
- CCR2 (C-C chemokine receptor type 2): listed by NicheNet v1; predicted
- CCR3 (C-C chemokine receptor type 3): listed by NicheNet v1; predicted
- CCR4 (C-C chemokine receptor type 4): listed by NicheNet v1; predicted
- CCR5 (C-C chemokine receptor type 5): listed by NicheNet v1; predicted
- CCR6 (C-C chemokine receptor type 6): listed by NicheNet v1; predicted
- CCR7 (C-C chemokine receptor type 7): listed by NicheNet v1; predicted
- CCR8 (C-C chemokine receptor type 8): listed by NicheNet v1; predicted
- CCR9 (C-C chemokine receptor type 9): listed by NicheNet v1; predicted
- CD36 (Platelet glycoprotein 4): listed by NicheNet v1; predicted
- CNTFR (Ciliary neurotrophic factor receptor subunit alpha): listed by NicheNet v1; predicted
- CNTN1 (Contactin-1): listed by NicheNet v1; predicted
- CNTN4 (Contactin-4): listed by ConnectomeDB2025; inferred from the human pair; PMID 31318883, 34958801
- CNTN5 (Contactin-5): listed by ConnectomeDB2025; inferred from the human pair; PMID 34958801
- CRHR2 (Corticotropin-releasing hormone receptor 2): listed by NicheNet v1; predicted
- CXCR1 (C-X-C chemokine receptor type 1): listed by NicheNet v1; predicted
- CXCR2 (C-X-C chemokine receptor type 2): listed by NicheNet v1; predicted
- CXCR3 (C-X-C chemokine receptor type 3): listed by NicheNet v1; predicted
- CXCR4 (C-X-C chemokine receptor type 4): listed by NicheNet v1; predicted
- CXCR5 (C-X-C chemokine receptor type 5): listed by NicheNet v1; predicted
- CXCR6 (C-X-C chemokine receptor type 6): listed by NicheNet v1; predicted
- EDNRA (Endothelin-1 receptor): listed by NicheNet v1; predicted
- EDNRB (Endothelin receptor type B): listed by NicheNet v1; predicted
- EGFR (Epidermal growth factor receptor): listed by NicheNet v1; predicted
- EPHA2 (Ephrin type-A receptor 2): listed by NicheNet v1; predicted
- EPHB4 (Ephrin type-B receptor 4): listed by NicheNet v1; predicted
- F2R (Proteinase-activated receptor 1): listed by NicheNet v1; predicted
- F2RL1 (Proteinase-activated receptor 2): listed by NicheNet v1; predicted
- F2RL2 (Proteinase-activated receptor 3): listed by NicheNet v1; predicted
- F2RL3 (Proteinase-activated receptor 4): listed by NicheNet v1; predicted
- FGFR2 (Fibroblast growth factor receptor 2): listed by NicheNet v1; predicted
- FPR1 (N-formyl peptide receptor 1): listed by NicheNet v1; predicted
- GALR1 (Galanin receptor type 1): listed by NicheNet v1; predicted
- GALR2 (Galanin receptor type 2): listed by NicheNet v1; predicted
- GALR3 (Galanin receptor type 3): listed by NicheNet v1; predicted
- GCGR (Glucagon receptor): listed by NicheNet v1; predicted
- GHSR (Growth hormone secretagogue receptor type 1): listed by NicheNet v1; predicted
- GNRHR (Gonadotropin-releasing hormone receptor): listed by NicheNet v1; predicted
- GRM4 (Metabotropic glutamate receptor 4): listed by NicheNet v1; predicted
- GRPR (Gastrin-releasing peptide receptor): listed by NicheNet v1; predicted
- HCRTR1 (Orexin/Hypocretin receptor type 1): listed by NicheNet v1; predicted
- HCRTR2 (Orexin receptor type 2): listed by NicheNet v1; predicted
- HRH1 (Histamine H1 receptor): listed by NicheNet v1; predicted
- HRH3 (Histamine H3 receptor): listed by NicheNet v1; predicted
- HRH4 (Histamine H4 receptor): listed by NicheNet v1; predicted
- HTR1A (5-hydroxytryptamine receptor 1A): listed by NicheNet v1; predicted
- HTR1B (5-hydroxytryptamine receptor 1B): listed by NicheNet v1; predicted
- HTR1D (5-hydroxytryptamine receptor 1D): listed by NicheNet v1; predicted
- HTR1F (5-hydroxytryptamine receptor 1F): listed by NicheNet v1; predicted
- HTR2A (5-hydroxytryptamine receptor 2A): listed by NicheNet v1; predicted
- HTR2B (5-hydroxytryptamine receptor 2B): listed by NicheNet v1; predicted
- HTR2C (5-hydroxytryptamine receptor 2C): listed by NicheNet v1; predicted
- HTR5A (5-hydroxytryptamine receptor 5A): listed by NicheNet v1; predicted
- IGF1R (Insulin-like growth factor 1 receptor): listed by NicheNet v1; predicted
- IL18RAP (Interleukin-18 receptor accessory protein): listed by NicheNet v1; predicted
- ITGA6 (Integrin alpha-6): listed by NicheNet v1; predicted
- KDR (Vascular endothelial growth factor receptor 2): listed by NicheNet v1; predicted
- KISS1R (KiSS-1 receptor): listed by NicheNet v1; predicted
- LINGO1 (Leucine-rich repeat and immunoglobulin-like domain-containing nogo receptor-interacting protein 1): listed by NicheNet v1; predicted
- LPAR1 (Lysophosphatidic acid receptor 1): listed by NicheNet v1; predicted
- LPAR2 (Lysophosphatidic acid receptor 2): listed by NicheNet v1; predicted
- LPAR4 (Lysophosphatidic acid receptor 4): listed by NicheNet v1; predicted
- LRP4 (Low-density lipoprotein receptor-related protein 4): listed by ConnectomeDB2025; inferred from the human pair; PMID 23986861
- MAG (Myelin-associated glycoprotein): listed by NicheNet v1; predicted
- MCHR1 (Melanin-concentrating hormone receptor 1): listed by NicheNet v1; predicted
- MTNR1B (Melatonin receptor type 1B): listed by NicheNet v1; predicted
- NCAM1 (Neural cell adhesion molecule 1): listed by NicheNet v1; predicted
- NFASC (Neurofascin): listed by NicheNet v1; predicted
- NMBR (Neuromedin-B receptor): listed by NicheNet v1; predicted
- NMUR1 (Neuromedin-U receptor 1): listed by NicheNet v1; predicted
- NMUR2 (Neuromedin-U receptor 2): listed by NicheNet v1; predicted
- NPBWR1 (Neuropeptides B/W receptor type 1): listed by NicheNet v1; predicted
- NPFFR1 (Neuropeptide FF receptor 1): listed by NicheNet v1; predicted
- NPFFR2 (Neuropeptide FF receptor 2): listed by NicheNet v1; predicted
- NPSR1 (Neuropeptide S receptor): listed by NicheNet v1; predicted
- NPY1R (Neuropeptide Y receptor type 1): listed by NicheNet v1; predicted
- NPY2R (Neuropeptide Y receptor type 2): listed by NicheNet v1; predicted
- NPY4R (Neuropeptide Y receptor type 4): listed by NicheNet v1; predicted
- NPY5R (Neuropeptide Y receptor type 5): listed by NicheNet v1; predicted
- NRCAM (Neuronal cell adhesion molecule): listed by NicheNet v1; predicted
- NTRK1 (High affinity nerve growth factor receptor): listed by Cellinker (via LIANA)
- NTRK3 (NT-3 growth factor receptor): listed by NicheNet v1; predicted
- NTSR1 (Neurotensin receptor type 1): listed by NicheNet v1; predicted
- NTSR2 (Neurotensin receptor type 2): listed by NicheNet v1; predicted
- OPRD1 (Delta-type opioid receptor): listed by NicheNet v1; predicted
- OPRK1 (Kappa-type opioid receptor): listed by NicheNet v1; predicted
- OPRL1 (Nociceptin receptor): listed by NicheNet v1; predicted
- OPRM1 (Mu-type opioid receptor): listed by NicheNet v1; predicted
- OXTR (Oxytocin receptor): listed by NicheNet v1; predicted
- P2RY14 (P2Y purinoceptor 14): listed by NicheNet v1; predicted
- PDE1A (Dual specificity calcium/calmodulin-dependent 3',5'-cyclic nucleotide phosphodiesterase 1A): listed by NicheNet v1; predicted
- PLD1 (Phospholipase D1): listed by CellTalkDB; PMID 16797788
- PROKR1 (Prokineticin receptor 1): listed by NicheNet v1; predicted
- PROKR2 (Prokineticin receptor 2): listed by NicheNet v1; predicted
- PTGDR2 (Prostaglandin D2 receptor 2): listed by NicheNet v1; predicted
- QRFPR (Pyroglutamylated RF-amide peptide receptor): listed by NicheNet v1; predicted
- ROBO3 (Roundabout homolog 3): listed by NicheNet v1; predicted
- RXFP3 (Relaxin-3 receptor 1): listed by NicheNet v1; predicted
- RXFP4 (Relaxin-3 receptor 2): listed by NicheNet v1; predicted
- SDC1 (Syndecan-1): listed by NicheNet v1; predicted
- SSTR1 (Somatostatin receptor type 1): listed by NicheNet v1; predicted
- SSTR2 (Somatostatin receptor type 2): listed by NicheNet v1; predicted
- SSTR3 (Somatostatin receptor type 3): listed by NicheNet v1; predicted
- SSTR4 (Somatostatin receptor type 4): listed by NicheNet v1; predicted
- SSTR5 (Somatostatin receptor type 5): listed by NicheNet v1; predicted
- TACR1 (Substance-P receptor): listed by NicheNet v1; predicted
- TACR2 (Substance-K receptor): listed by NicheNet v1; predicted
- TACR3 (Neuromedin-K receptor): listed by NicheNet v1; predicted
- TEK (Angiopoietin-1 receptor): listed by NicheNet v1; predicted
- TGFBR2 (TGF-beta receptor type-2): listed by NicheNet v1; predicted
- TNFRSF14 (Tumor necrosis factor receptor superfamily member 14): listed by NicheNet v1; predicted
- TRHR (Thyrotropin-releasing hormone receptor): listed by NicheNet v1; predicted
- TRPC6 (Short transient receptor potential channel 6): listed by ConnectomeDB2025; PMID 26581893
- UTS2R (Urotensin-2 receptor): listed by NicheNet v1; predicted
- VIPR2 (Vasoactive intestinal polypeptide receptor 2): listed by NicheNet v1; predicted
- VLDLR (Very low-density lipoprotein receptor): listed by CellTalkDB; PMID 22429478
- XCR1 (Chemokine XC receptor 1): listed by NicheNet v1; predicted

Ligand: APP
Protein name: Amyloid-beta precursor protein